Type: chemical
Organism: Homo sapiens

Targets:
[this chemical] down-regulates AURKB by chemical inhibition. Other

Regulator: TAK-901
Identifier: CID:16124208